Hydrogen sulfide biosynthesis in Debaryomyces hansenii (strain ATCC 36239 / CBS 767 / BCRC 21394 / JCM 1990 / NBRC 0083 / IGC 2968) (Yeast) (Torulaspora hansenii)

Class: Sulfur metabolism

Sub-pathway: sulfite from sulfate
Step 1 of 3: Sulfate adenylyltransferase, gene MET3 (DEHA2D06138g), UniProt Q6BSU5, EC 2.7.7.4
  sulfate + ATP + H(+) = adenosine 5'-phosphosulfate + diphosphate [RHEA:18133]
  Location: Cytoplasm
  Function: Catalyzes the first intracellular reaction of sulfate assimilation, forming adenosine-5'-phosphosulfate (APS) from inorganic sulfate and ATP. Plays an important role in sulfate activation as a component of the biosynthesis pathway of sulfur-containing amino acids.
  Evidence for the pathway: by sequence model
